GPRASP2-HRH2 complex
Homo sapiens, CORUM

GPCR-associated sorting proteins (GASPs) play an important role in the post-endocytic sorting of GPCRs. They mediate the degradation or recycling pathway, and regulate cell signaling transduction and other biological processes (PMID: 32952108).

Functions: G protein-coupled receptor signaling pathway; cellular response to histamine
Cell line: SHSY-5Y cells
Purification: gst pull down
Reference: PMID 15086532

Subunits (2):
- GPRASP2 (G protein-coupled receptor associated sorting protein 2): G-protein coupled receptor-associated sorting protein 2
- HRH2 (histamine receptor H2): Histamine H2 receptor
